A drug

[Properties]
  Type: Monoclonal antibody

[Efficacy]
  Anti-inflammatory, Antirheumatic, Anti-TNF-alpha antibody

[Diseases]
  Crohn's disease
  Ulcerative colitis
  Rheumatoid arthritis
  Ankylosing spondylitis
  Psoriatic arthritis
  Plaque psoriasis

[Targets]
  TNF (TNFA, TNFSF2)

[Pathways of the targets]
  MAPK signaling pathway (hsa04010)
  Cytokine-cytokine receptor interaction (hsa04060)
  Apoptosis (hsa04210)
  TGF-beta signaling pathway (hsa04350)
  Osteoclast differentiation (hsa04380)
  Antigen processing and presentation (hsa04612)
  Adipocytokine signaling pathway (hsa04920)
  Inflammatory bowel disease (hsa05321)
  Rheumatoid arthritis (hsa05323)

[Class]
  Anti-inflammatory
  DG01985  Disease modifying anti-rheumatic drug (DMARD)
  DG01936  TNF inhibitor

Name of this drug: Infliximab (USAN/INN)
KEGG drug D02598
Also called: Infliximab (genetical recombination) (JAN); Infliximab (genetical recombination) [Infliximab biosimilar 1] (JAN); Infliximab (genetical recombination) [Infliximab biosimilar 2] (JAN); Infliximab (genetical recombination) [Infliximab biosimilar 3] (JAN); Infliximab-dyyb; Infliximab-abda; Infliximab-axxq; Remicade (TN); Inflectra (TN); Renflexis (TN); Avsola (TN); Zymfentra (TN)

[Classification]
  Anatomical Therapeutic Chemical (ATC) classification > L ANTINEOPLASTIC AND IMMUNOMODULATING AGENTS > L04 IMMUNOSUPPRESSANTS > L04A IMMUNOSUPPRESSANTS > L04AB Tumor necrosis factor alpha (TNF-alpha) inhibitors > L04AB02 Infliximab
  USP drug classification > Immunological Agents > Immunosuppressants > Tumor Necrosis Factor (TNF) Blockers > Infliximab
  Therapeutic category of drugs in Japan > 2  Agents affecting individual organs > 23  Digestive organ agents > 239  Miscellaneous > 2399  Others
  Drug groups > Anti-inflammatory > DG01985  Disease modifying anti-rheumatic drug (DMARD) > DG01936  TNF inhibitor
  Drug classes > Immunological agent > DG01936  TNF inhibitor
  Drug classes > Antirheumatic agent > DG01985  Disease modifying anti-rheumatic drug (DMARD)
  Target-based classification of drugs > Signaling molecules and receptors > Cytokines > Tumor necrosis factors > TNF (TNFA, TNFSF2)
  New drug approvals in Europe [br08329.html] > European public assessment reports (EPAR) authorised medicine
  New drug approvals in Japan [br08318.html] > Drugs with new active ingredients

[Comment]
  Therapeutic category: 2399
  ATC code: L04AB02
  Product: D02598<JP/US>

[Cross-references]
  CAS: 170277-31-3
  PubChem: 17396768
  J-GLOBAL: J2.104.914J
